Ingenuity®Pathway Analysis (IPA®) revealed significant overlap between the XDP signature and gene networks related to (A) RNA polymerase II (p = 1.19 × 10−6) and (B) NFKB (p = 1.36 × 10−12)
X-linked Dystonia-Parkinsonism patient cells exhibit altered signaling via nuclear factor-kappa B. Christine A. Vaine, et al. Neurobiol Dis. ;100:108-118. PMC5316362, F2

Ingenuity®Pathway Analysis (IPA®) revealed significant overlap between the XDP signature and gene networks related to (A) RNA polymerase II (p = 1.19 × 10−6) and (B) NFκB (p = 1.36 × 10−12). Interaction modules represent proteins within these cascades with known regulatory relationships to each other. Proteins encoded by XDP marker genes are shown in green (downregulated; XDP vs. control) or red (upregulated; XDP vs. control).

Possible Homo sapiens genes, matched automatically to the figure's text: HOXA11, HOXA10, DAXX, AR, MAP2, MAP2K1, TP53, ANGPT1, CDC14A
Possible Mus musculus genes, matched automatically to the figure's text: Hoxa11, Hoxa10, H3, Daxx, Ar, Map2, Map2k1, Angpt1, Cdc14a
